Apigenin (cpd01047) in ModelSEED biochemistry

formula C15H9O5, charge -1, mass 270.0; SMILES O=c1cc(-c2ccc([O-])cc2)oc2cc(O)cc(O)c12; InChIKey KZNIFHPLKGYRTM-UHFFFAOYSA-M

Synonyms: 2',4,4',6'-tetrahydroxychalcone; 3-(4-hydroxyphemyl)-1-(2,4,6-trihydroxyphenyl)prop-2-en-1-one; 4',5,7-Trihydroxyflavone; 4',5,7-trihydroxyflavone; 5,7,4'-Trihydroxyflavone; 5-hydroxy-2-(4-hydroxyphenyl)-4-oxo-4H-1-benzopyran-7-olate; 5-hydroxy-2-(4-hydroxyphenyl)-4-oxo-4H-chromen-7-olate; chalconaringenin

KEGG C01477; MetaCyc CPD-20012, CPD-431; ChEBI 58470

Formed in:
- 3 Malonyl-CoA + 4-Coumaroyl-CoA => 4 CoA + 3 CO2 + Apigenin (rxn01178)
- O2 + 2-Oxoglutarate + Naringenin => H2O + CO2 + Succinate + H+ + Apigenin (rxn01768, EC 1.14.11.22)
- NADPH + O2 + Naringenin => 2 H2O + NADP + Apigenin (rxn24347)
- O2 + 2-Oxoglutarate + Naringenin => H2O + CO2 + Succinate + H+ + Apigenin (rxn24378, EC 1.14.11.22)
- Naringenin => 3 H+ + Apigenin (rxn30613)
- NADPH + O2 + Naringenin => NADP + Apigenin (rxn30911)
- O2 + Naringenin + Reduced flavin <=> 2 H2O + 2 H+ + Apigenin + Flavin (rxn43950)
Consumed in:
- S-Adenosyl-L-methionine + Apigenin <=> S-Adenosyl-homocysteine + H+ + Acacetin (rxn02548, EC 2.1.1.75)
- UDP-glucose + Apigenin => UDP + H+ + Cosmetin (rxn02551, EC 2.4.1.81)
- NADPH + O2 + H+ + Apigenin => H2O + NADP + Luteolin (rxn04392, EC 1.14.13.21)
- 2 NADPH + 2 O2 + 2 H+ + Apigenin => 2 NADP + Tricetin (rxn04414, EC 1.14.13.88)
- 2 NADPH + O2 + 3 H+ + Apigenin => H2O + 2 NADP + 2-Hydroxy-2,3-dihydrogenistein (rxn04607, EC 1.14.13.86)
- Apigenin => Vitexin (rxn04637)
- Apigenin => Isovitexin (rxn04640)
- 2 NADPH + 2 O2 + 2 H+ + Apigenin => 2 H2O + 2 NADP + Tricetin (rxn07116, EC 1.14.13.88)
- Apigenin + UDP-GLUCOSE => UDP + H+ + Cosmetin (rxn24033, EC 2.4.1.81)
- NADPH + O2 + 4 H+ + Apigenin => H2O + NADP + 2-Hydroxy-2,3-dihydrogenistein (rxn24422, EC 1.14.13.86)
- NADPH + O2 + Apigenin => NADP + Luteolin (rxn30912)
- UDP-glucose + 2 H+ + Apigenin <=> UDP + naringenin chalcone 4'-O-glucoside (rxn40864, EC 2.4.1.286)
- O2 + Apigenin + Reduced flavin <=> H2O + H+ + Luteolin + Flavin (rxn42054, EC 1.14.14.82)
- UDP-glucose + 2 H+ + Apigenin <=> UDP + Phlorizin chalcone (rxn42320)
- 3 H+ + DMAPP + Apigenin <=> PPi + Desmethylxanthohumol (rxn42995)
- O2 + Apigenin + 2 Reduced flavin <=> H2O + H+ + 2-Hydroxy-2,3-dihydrogenistein + 2 Flavin (rxn45031)
- UDP-glucose + Apigenin => UDP + 2 H+ + Vitexin (rxn47531)
- S-Adenosyl-L-methionine + Apigenin <=> S-Adenosyl-homocysteine + H+ + Genkwanin (rxn47738)
- beta-D-Glucose + Apigenin => H2O + Cosmetin (rxn56764)
- D-Glucose + Apigenin => H2O + Cosmetin (rxn58985)
- UDP-glucose + Apigenin <=> UDP + Isovitexin (rxn60236)